MNXR117837: reaction in the MetaNetX namespace

Reaction: a reduced flavin (MNXM728238) + L-tetrahomomethionine (MNXM730745) + O2 (MNXM735438) = an oxidized flavin (MNXM729100) + N-hydroxy-L-tetrahomomethionine (MNXM736767) + H2O (WATER)
Not balanced or not checked.
Compounds:
- a reduced flavin (MNXM728238; chebi:62787), C12H11N4O2*, charge 0, SMILES [*]N1C2=CC(C)=C(C)C=C2NC2=C1NC(=O)NC2=O
- L-tetrahomomethionine (MNXM730745; chebi:134634), C9H19NO2S, charge 0, SMILES CSCCCCCC[C@H]([NH3+])C(=O)[O-]
- O2 (MNXM735438; chebi:15379), O2, charge 0, SMILES O=O
- an oxidized flavin (MNXM729100; chebi:60531), C12H8N4O2*, charge -1, SMILES [*]N1C2=CC(C)=C(C)C=C2N=C2C(=O)[N-]C(=O)N=C21
- N-hydroxy-L-tetrahomomethionine (MNXM736767; chebi:134668), C9H18NO3S, charge -1, SMILES CSCCCCCC[C@H](NO)C(=O)[O-]
- H2O (WATER; mnx:WATER), H2O, charge 0, SMILES [H]O[H]

The same reaction in each source database:
- MetaCyc RXN-12989: L-tetrahomomethionine + dioxygen + a reduced [NADPH-hemoprotein reductase] => N-hydroxy-tetrahomomethionine + H2O + an oxidized [NADPH-hemoprotein reductase] + H+
